# ATP:N-acyl-D-mannosamine 6-phosphotransferase
KEGG reaction R02650

## Equation
ATP + N-Acyl-D-mannosamine <=> ADP + N-Acyl-D-mannosamine 6-phosphate

## Compounds
  ATP (C00002, C10H16N5O13P3)
  ADP (C00008, C10H15N5O10P2)
  N-Acyl-D-mannosamine (C00625, C7H12NO6R)
  N-Acyl-D-mannosamine 6-phosphate (C00686, C7H13NO9PR)

## Substrate-product pairs
  ATP / ADP (RC00002)
  N-Acyl-D-mannosamine / N-Acyl-D-mannosamine 6-phosphate (RC00017)

## Enzymes
  N-acylmannosamine kinase (EC 2.7.1.60)

## Cross-references
  RHEA: 23835
